# Lutein 5,6-epoxide
KEGG compound C08602

Properties:
Formula: C40H56O3
Exact mass: 584.4229
Mol weight: 584.87

Classification:
Lipids > PR  Prenol lipids > PR01 Isoprenoids > PR0107 C40 isoprenoids (tetraterpenes)
Phytochemical compounds > Terpenoids > Carotenoids and apocarotenoids > Carotenoids

Cross-references:
CAS: 28368-08-3
PubChem: 10795
LIPIDMAPS: LMPR01070275
KNApSAcK: C00003777
NIKKAJI: J146.820K
